One subsystem of OptFlux repository model AraGEM, a genome-scale metabolic model of Arabidopsis thaliana: 30 reactions and 40 genes.

1. alanine--glyoxylate aminotransferase, putative / beta-alanine-pyruvate aminotransferase, putative / AGT, putative, EC 2.6.1.44
   L-Alanine_c + Glyoxylate <-> Pyruvate_c + Glycine_c  (cytosol)
   Genes: AGT2

2. glycine hydroxymethyltransferase, putative / serine hydroxymethyltransferase, putative / serine/threonine aldolase, putative, EC 2.1.2.1
   5,10-Methylenetetrahydrofolate + Glycine_c + H2O_c <-> Tetrahydrofolate + L-Serine_c  (cytosol)
   Genes: SHM6 or SHM7 or EDA36 or SHM4 or SHM3 or SHM1 Closed in the default model.

3. seryl-tRNA synthetase, putative / serine--tRNA ligase, putative, EC 6.1.1.11
   ATP_c + L-Serine_c + tRNA(Ser)_c -> AMP_c + Pyrophosphate_c + L-Seryl-tRNA(Ser)_c  (cytosol)
   Genes: AT5G27470

4. cystathionine beta-synthase, EC 4.2.1.22
   L-Serine_c + L-Homocysteine -> L-Cystathionine + H2O_c  (cytosol)

5. sarcosine oxidase family protein, EC 1.5.3.1
   Sarcosine + H2O_c + Oxygen_c -> Glycine_c + Formaldehyde + H2O2  (cytosol)
   Genes: AT2G24580

6. tRNA synthetase class II (G, H, P and S) family protein, EC 6.1.1.14
   ATP_c + Glycine_c + tRNA(Gly)_c -> AMP_c + Pyrophosphate_c + Glycyl-tRNA(Gly)_c  (cytosol)
   Genes: AT1G29870 or AT1G29880

7. threonine synthase, putative, EC 4.2.3.1
   O-Phospho-L-homoserine + H2O_c -> L-Threonine + Orthophosphate_c  (cytosol)
   Genes: AT1G72810 or MTO2

8. threonine ammonia-lyase / threonine dehydratase / threonine deaminase (OMR1), EC 4.3.1.19
   L-Threonine -> 2-Oxobutanoate + NH3_c  (cytosol)
   Genes: OMR1

9. L-Cystathionine Lysteine-lyase (deaminating), EC 4.4.1.1
   L-Cysteine + NH3_c + 2-Oxobutanoate -> L-Cystathionine + H2O_c  (cytosol)

10. copper amine oxidase, putative, EC 1.4.3.21, 1.4.3.4
   Aminoacetone + H2O_c + Oxygen_c -> Methylglyoxal + NH3_c + H2O2  (cytosol)
   Genes: AT2G42490 or AT3G43670 or AO1

11. aminomethyltransferase, putative, EC 2.1.2.10
   Tetrahydrofolate + S-Aminomethyldihydrolipoylprotein <-> 5,10-Methylenetetrahydrofolate + NH3_c + Dihydrolipoylprotein  (cytosol)
   Genes: AT1G11860

12. dihydrolipoamide dehydrogenase 1, mitochondrial / lipoamide dehydrogenase 1 (MTLPD1), EC 1.8.1.4
   Dihydrolipoylprotein + NAD+ -> Lipoylprotein + NADH + H+_c  (cytosol)
   Genes: mtLPD1 or LPD1 or mtLPD2 or AT4G16155

13. D-3-phosphoglycerate dehydrogenase, putative / 3-PGDH, putative, EC 1.1.1.95
   3-Phospho-D-glycerate_c + NAD+ <-> 3-Phosphonooxypyruvate + NADH + H+_c  (cytosol)
   Genes: PGDH or AT3G19480 or EDA9

14. phosphoserine aminotransferase, putative, EC 2.6.1.52
   O-Phospho-L-serine + 2-Oxoglutarate_c <-> 3-Phosphonooxypyruvate + L-Glutamate_c  (cytosol)
   Genes: AT2G17630 or PSAT

15. bifunctional aspartate kinase/homoserine dehydrogenase / AK-HSDH, EC 1.1.1.3
   L-Homoserine + NAD+ <-> L-Aspartate 4-semialdehyde + NADH + H+_c  (cytosol)
   Genes: AK-HSDH I or AK-HSDH II

16. semialdehyde dehydrogenase family protein, EC 1.2.1.11
   L-Aspartate 4-semialdehyde + Orthophosphate_c + NADP+ <-> 4-Phospho-L-aspartate + NADPH + H+_c  (cytosol)
   Genes: AT1G14810

17. bifunctional aspartate kinase/homoserine dehydrogenase / AK-HSDH, EC 1.1.1.3
   ATP_c + L-Aspartate_c <-> ADP_c + 4-Phospho-L-aspartate  (cytosol)
   Genes: AK-HSDH I or AK-HSDH II

18. ATP:choline phosphotransferase, EC 2.7.1.32
   ATP_c + Choline <-> ADP_c + Choline phosphate  (cytosol)

19. choline monooxygenase, putative (CMO-like), EC 1.14.15.7
   Choline + Oxygen_c + 2 Reduced ferredoxin + 2 H+_c -> Betaine aldehyde + 2 H2O_c + 2 Oxidized ferredoxin  (cytosol)
   Genes: AT4G29890

20. betaine-aldehyde dehydrogenase, putative, EC 1.2.1.8
   Betaine aldehyde + NAD+ + H2O_c -> Betaine + NADH + H+_c  (cytosol)
   Genes: ALDH10A8 or ALDH10A9

21. betaine-aldehyde dehydrogenase, putative, EC 1.2.1.8
   Betaine aldehyde + NADP+ + H2O_c -> Betaine + NADPH  (cytosol)
   Genes: ALDH10A8 or ALDH10A9

22. phosphoserine phosphatase, EC 3.1.3.3
   O-Phospho-L-serine + H2O_c -> L-Serine_c + Orthophosphate_c  (cytosol)
   Genes: PSP

23. threonyl-tRNA synthetase, EC 6.1.1.3
   ATP_c + L-Threonine + tRNA(Thr)_c -> AMP_c + Pyrophosphate_c + L-Threonyl-tRNA(Thr)_c  (cytosol)
   Genes: AT5G26830

24. serine-glyoxylate aminotransferase-related, EC 2.6.1.45
   L-Serine_x + Glyoxylate -> Hydroxypyruvate + Glycine_x  (peroxisome)
   Genes: AGT

25. hydroxypyruvate reductase, EC 1.1.1.26, 1.1.1.81
   D-Glycerate_x + NAD+_x <-> Hydroxypyruvate + NADH_x + H+_x  (peroxisome)

26. glycine hydroxymethyltransferase, putative / serine hydroxymethyltransferase, putative / serine/threonine aldolase, putative, EC 2.1.2.1
   5,10-Methylenetetrahydrofolate + Glycine_m + H2O_m <-> Tetrahydrofolate + L-Serine_m  (mitochondrion)
   Genes: SHM6 or SHM7 or EDA36 or SHM4 or SHM3 or SHM1

27. homoserine kinase (HSK), EC 2.7.1.39
   ATP_c + L-Homoserine -> ADP_c + O-Phospho-L-homoserine  (cytosol)
   Genes: HSK

28. phosphatidylserine decarboxylase, EC 4.1.1.65
   Phosphatidylserine -> Phosphatidylethanolamine + CO2_c  (cytosol)
   Genes: PSD1

29. glycine dehydrogenase [decarboxylating], putative / glycine decarboxylase, putative / glycine cleavage system P-protein, putative, EC 1.4.4.2
   Glycine_m + Lipoylprotein -> S-Aminomethyldihydrolipoylprotein + CO2_m  (mitochondrion)
   Genes: GLDP2 or GLDP1

30. glycerate kinase, EC 2.7.1.31
   ATP_p + D-Glycerate_p <-> ADP_p + 3-Phospho-D-glycerate_p  (plastid)

Genes: AGT2, AK-HSDH I, AK-HSDH II, AGT, AT2G24580, SHM6, SHM7, EDA36, SHM4, SHM3, SHM1, OMR1, AT1G72810, MTO2, PGDH, AT3G19480, EDA9, HSK, PSD1, AT1G14810, AT2G42490, AT3G43670, AO1, ALDH10A8, ALDH10A9, GLDP2, GLDP1, AT1G29870, AT1G29880, AT5G27470, AT5G26830, mtLPD1, LPD1, mtLPD2, AT4G16155, AT1G11860, AT2G17630, PSAT, PSP, AT4G29890

Subsystem: Glycine, serine and threonine metabolism